Asparagine metabolism in Saccharomyces cerevisiae
Subsystem of OptFlux repository model iMH805_775, a genome-scale metabolic model of Saccharomyces cerevisiae. It holds 5 reactions.

1. L-asparaginase, EC 3.5.1.1
   L-Asparagine + H2O ⇌ L-Aspartate + Ammonium  (cytoplasm)
   Evidence: PMID 8026756

2. L-asparaginase, extracellular, EC 3.5.1.1
   L-Asparagine + H2O ⇌ L-Aspartate + Ammonium  (extracellular)
   Evidence: PMID 3042786

3. L-asparaginase, extracellular, EC 3.5.1.1
   L-Asparagine + H2O ⇌ L-Aspartate + Ammonium  (extracellular)
   Evidence: PMID 3042786

4. L-asparaginase, extracellular, EC 3.5.1.1
   L-Asparagine + H2O ⇌ L-Aspartate + Ammonium  (extracellular)
   Evidence: PMID 3042786

5. L-asparaginase, extracellular, EC 3.5.1.1
   L-Asparagine + H2O ⇌ L-Aspartate + Ammonium  (extracellular)
   Evidence: PMID 3042786